Temporally programmable release integrates immunity and regeneration (exemplified by an MgO2/PLGA nanocomposite scaffold)
Immunotherapy and postoperative bone defect repair strategies based on osteosarcoma tumor microenvironment characteristics: balancing antitumor effects and promotion of bone regeneration. Qiang Guo, et al. Regen Biomater. 2026;13(NA). PMC13192417, F7

Temporally programmable release integrates immunity and regeneration (exemplified by an MgO2/PLGA nanocomposite scaffold). This figure shows a time-programmed strategy using MgO2/PLGA nanocomposite scaffolds to promote both immune modulation and bone repair after osteosarcoma surgery. In the early phase (within the first 3 weeks), the rapid release of H2O2 activates chemodynamic therapy (CDT), inducing tumor cell death and polarizing M1 macrophages to target any remaining osteosarcoma cells. In the later stages, sustained Mg2+ release activates the Wnt3a/GSK-3β/β-catenin pathway, which helps mesenchymal stem cells (MSCs) differentiate into osteoblasts and supports angiogenesis. Alongside this, M2 macrophage polarization creates an environment conducive to bone healing. This staged approach effectively combines immune activation to suppress the tumor early on, followed by a regenerative immune response to foster bone repair, offering a promising strategy for enhancing both tumor control and bone regeneration in osteosarcoma patients. Reproduced with permission from Ref. [160]

Text mining of the figure suggests these Homo sapiens genes: WNT3A, CD163, ARG1, BMP2, CTNNB1
